rbfox1 (ZFIN:ZDB-GENE-040927-11)
Organism: Danio rerio
Type: Gene Ontology causal activity model

Annotated activities:
- rbfox1 acts causally upstream of or within hypothalamus development [PMID 18077674]
- rbfox1 acts causally upstream of or within regulation of RNA splicing [PMID 26116573]
- rbfox1 acts causally upstream of or within heart contraction [PMID 26116573]
- rbfox1 acts causally upstream of or within regulation of alternative mRNA splicing, via spliceosome [PMID 26116573]